Biliary cirrhosis
Organism: Homo sapiens
Source: DisGeNet, disease

Members (33):
1. ABCB4, ABCC2, ABCG2, CCL5, CD3D, CD80, CDH5, CLEC16A, CXCL10, CXCL9, CXCR5, DENND1B, ENTPD2, HIF1A, ICAM3, IGFBP1, IL12A, IL12B, IL7R, KRT7, LOX, LOXL2, MMEL1, NFKB1, NSA2, SLC4A2, SLC51A, SLC51B, SPIB, STAT4, TNFRSF1A, TYK2, UBD